iAM_Pk459: Fatty acid synthesis
Organism: Plasmodium knowlesi strain H
1 reaction and 5 genes.
The model file names no subsystems; reactions are grouped by the subsystem or pathway that their identifiers have in BiGG, VMH, KEGG or MetaCyc, so a group may be only a fragment of its pathway.

reaction | equation | compartment | EC | gene rule | PMID
Butyrate Coenzyme A Ligase | ATP + CoA + Decanoate (n-C10:0) => AMP + Decanoyl-CoA (n-C10:0CoA) + Diphosphate | cytosol | - | PKNH_0405800 or PKNH_1007700 or PKNH_1130800 or PKNH_1458600 or PKNH_1144300 | -

Genes: PKNH_0405800, PKNH_1007700, PKNH_1130800, PKNH_1458600, PKNH_1144300